Spontaneous and Valine, leucine and isoleucine biosynthesis in Kluyveromyces lactis NRRL Y-1140
Subsystem of OptFlux repository model iOD907, a genome-scale metabolic model of Kluyveromyces lactis NRRL Y-1140. It holds 1 reaction and 1 gene.

1. R01652 C4 ((2S)-2-Isopropyl-3-oxosuccinate=>4-Methyl-2-oxopentanoate+CO2), EC 1.1.1.85
   C04236 (2S)-2-Isopropyl-3-oxosuccinate -> C00233 4-Methyl-2-oxopentanoate + C00011 CO2  (mitochondrial)
   Genes: LEU2_KLLA0D04906g